MNXR96593: Choline phosphotransferase (C16:0, C16:0)

Reaction: CDP-choline (MNXM1103046) + Diacylglycerol (homo sapiens, C16:0, C16:0) (MNXM145894) = CMP (MNXM1103302) + Phosphatidylcholine (homo sapiens, C16:0, C16:0) (MNXM147266)
Not balanced or not checked.

The same reaction in each source database:
- BiGG CEPTC_16_0_16_0 (Choline phosphotransferase (C16:0, C16:0)): CMP C9H12N3O8P + H+ + Phosphatidylcholine (homo sapiens, C16:0, C16:0) = CDPcholine C14H25N4O11P2 + Diacylglycerol (homo sapiens, C16:0, C16:0)
